Organism: Homo sapiens
EC: 2.5.1.18
Specific function: Conjugation of reduced glutathione to a wide number of exogenous and endogenous hydrophobic electrophiles. Has a sulfatase activity.

Reactions:
RX+Glutathione = HX+R-S-glutathione (experimental data)
RX+Glutathione = Halide + R-S-Glutathione (experimental data; R03522)
Naphthalene epoxide + Glutathione = (1R)-Hydroxy-(2R)-glutathionyl-1,2-dihydronaphthalene (experimental data; R07002)
(1S,2R)-Naphthalene 1,2-oxide + Glutathione = (1R)-Glutathionyl-(2R)-hydroxy-1,2-dihydronaphthalene (experimental data; R07003)
(1S,2R)-Naphthalene 1,2-oxide + Glutathione = (1S)-Hydroxy-(2S)-glutathionyl-1,2-dihydronaphthalene (experimental data; R07004)
1-Nitronaphthalene-7,8-oxide + Glutathione = 1-Nitro-7-hydroxy-8-glutathionyl-7,8-dihydronaphthalene (experimental data; R07023)
1-Nitronaphthalene-7,8-oxide + Glutathione = 1-Nitro-7-glutathionyl-8-hydroxy-7,8-dihydronaphthalene (experimental data; R07024)
1-Nitronaphthalene-5,6-oxide + Glutathione = 1-Nitro-5-hydroxy-6-glutathionyl-5,6-dihydronaphthalene (experimental data; R07025)
1-Nitronaphthalene-5,6-oxide + Glutathione = 1-Nitro-5-glutathionyl-6-hydroxy-5,6-dihydronaphthalene (experimental data; R07026)
Bromobenzene-3,4-oxide + Glutathione = 3,4-Dihydro-3-hydroxy-4-S-glutathionyl bromobenzene (experimental data; R07069)
Bromobenzene-2,3-oxide + Glutathione = 2,3-Dihydro-2-S-glutathionyl-3-hydroxy bromobenzene (experimental data; R07070)
Benzo[a]pyrene-4,5-oxide + Glutathione = 4,5-Dihydro-4-hydroxy-5-S-glutathionyl-benzo[a]pyrene (experimental data; R07083)
reaction R07084 (experimental data)
2,2-Dichloroacetaldehyde + Glutathione = S-(2,2-Dichloro-1-hydroxy)ethyl glutathione (experimental data; R07091)
reaction R07092 (experimental data)
reaction R07093 (experimental data)
2-(S-Glutathionyl)acetyl chloride + Glutathione = 2-(S-Glutathionyl)acetyl glutathione + Hydrochloric acid (experimental data; R07094)
reaction R07100 (experimental data)
reaction R07113 (experimental data)
reaction R07116 (experimental data)
reaction R08280 (experimental data)
2,3-Epoxyaflatoxin B1 + Glutathione = Aflatoxin B1exo-8,9-epoxide-GSH (experimental data; R09409)

Pathways:
Chemical carcinogenesis - DNA adducts (map05204); Drug metabolism - cytochrome P450 (map00982); Glutathione metabolism (map00480); Metabolism of xenobiotics by cytochrome P450 (map00980)

Associated metabolites:
Glutathione; Naphthalene epoxide; (1R)-Hydroxy-(2R)-glutathionyl-1,2-dihydronaphthalene; (1S,2R)-Naphthalene 1,2-oxide; (1R)-Glutathionyl-(2R)-hydroxy-1,2-dihydronaphthalene; (1S)-Hydroxy-(2S)-glutathionyl-1,2-dihydronaphthalene; 1-Nitronaphthalene-7,8-oxide; 1-Nitro-7-hydroxy-8-glutathionyl-7,8-dihydronaphthalene; 1-Nitro-7-glutathionyl-8-hydroxy-7,8-dihydronaphthalene; 1-Nitronaphthalene-5,6-oxide; 1-Nitro-5-hydroxy-6-glutathionyl-5,6-dihydronaphthalene; 1-Nitro-5-glutathionyl-6-hydroxy-5,6-dihydronaphthalene; Bromobenzene-3,4-oxide; 3,4-Dihydro-3-hydroxy-4-S-glutathionyl bromobenzene; Bromobenzene-2,3-oxide; 2,3-Dihydro-2-S-glutathionyl-3-hydroxy bromobenzene; Benzo[a]pyrene-4,5-oxide; 4,5-Dihydro-4-hydroxy-5-S-glutathionyl-benzo[a]pyrene; Benzo[a]pyrene-7,8-diol; 7,8-Dihydro-7-hydroxy-8-S-glutathionyl-benzo[a]pyrene; Water; 2,2-Dichloroacetaldehyde; S-(2,2-Dichloro-1-hydroxy)ethyl glutathione; 1,1-Dichloroethylene epoxide; 2-(S-Glutathionyl)acetyl chloride; Hydrochloric acid; Chloroacetyl chloride; S-(2-Chloroacetyl)glutathione; 2-(S-Glutathionyl)acetyl glutathione; Trichloroethylene; S-(1,2-Dichlorovinyl)glutathione; 1,2-Dibromoethane; Hydrogen Ion; Glutathione episulfonium ion; Bromide; 2-Bromoacetaldehyde; S-(Formylmethyl)glutathione; Aldophosphamide; 4-Glutathionyl cyclophosphamide; 2,3-Epoxyaflatoxin B1; Aflatoxin B1exo-8,9-epoxide-GSH

Gene Ontology:
Cellular component: cytoplasm; nucleus
Molecular function: glutathione transferase activity

Protein: Glutathione S-transferase theta-2B (gene GSTT2B, UniProt P0CG30, HMDBP11755, locus 22q11.23); also called GST class-theta-2, Glutathione S-transferase theta-2